MNXR123194: lipoate--protein ligase

Reaction: diphosphate + H(+) + AMP + a [lipoyl-carrier protein] N6-octanoyl-L-lysine = a [lipoyl-carrier protein]-L-lysine + ATP + octanoate
Mass and charge balanced.
EC numbers: 6.3.1.20 (lipoate--protein ligase)

The same reaction in each source database:
- MetaCyc RXN0-5098: a [lipoyl-carrier protein]-L-lysine + octanoate + ATP => a [lipoyl-carrier protein] N6-octanoyl-L-lysine + AMP + diphosphate + H+
